# dTDP-L-olivose + S-Adenosyl-L-methionine <=> dTDP-L-oleandrose + S-Adenosyl-L-homocysteine + H+
KEGG reaction R06432

[Equation]
dTDP-L-olivose + S-Adenosyl-L-methionine <=> dTDP-L-oleandrose + S-Adenosyl-L-homocysteine + H+

[Pathways]
* Polyketide sugar unit biosynthesis
* Biosynthesis of antibiotics

[Orthologs]
* L-olivosyl-oleandolide 3-O-methyltransferase (oleY, K13320)

[Comment]
* 3-O-methyltransferase,AveB7 OleY
